Herb-compound-target-signaling pathway network of BSJPD
Network Pharmacology-Based Study on the Mechanism of Bushen-Jianpi Decoction in Liver Cancer Treatment. Rong Wu, et al. Evid Based Complement Alternat Med. 2019;2019:3242989. PMC6444272, F2

Herb-compound-target-signaling pathway network of BSJPD. Notes. The green octagon nodes represent herbs, the orange ellipse nodes represent compounds, the blue square nodes represent targets, and the red diamond nodes represent signaling pathways. The sizes of the nodes are illustrated from large to small in descending order of degree values. BSJPD, Bushen-Jianpi decoction.

Text mining of the figure suggests these Homo sapiens genes: PTEN, TP53, BAX, TH, VEGFA
